Rho family GTPases
Organism: Homo sapiens
Source: HGNC, mainclass

Members (20):
- CDC42, RAC1, RAC2, RAC3, RHOA, RHOB, RHOBTB1, RHOBTB2, RHOC, RHOD, RHOF, RHOG, RHOH, RHOJ, RHOQ, RHOU, RHOV, RND1, RND2, RND3